Regulatory mechanisms of actin dynamics in response to DNA damage
The Actin Depolymerizing Factor (ADF)/Cofilin Signaling Pathway and DNA Damage Responses in Cancer. Chun-Yuan Chang, et al. Int J Mol Sci. 2015 Feb;16(2):4095-4120. PMC4346946, F4

Regulatory mechanisms of actin dynamics in response to DNA damage. (A) Radiation-induced actin polymerization triggers the release of JMY from G-actin. JMY then enters the nucleus and binds to p53 for p53-dependent apoptosis; (B) When DNA damage occurs, polymerized actins may allow p53 binding to actin filaments and retain p53 in the cytoplasm. DNA repair would dominate p53-mediated apoptosis under this condition; and (C) DNA damage-mediated actin polymerization would be caused by p53 induction of the Rho/RCOK signaling pathway, followed by activation of LIMK2 to phosphorylate and inactivate cofilin. The actin depolymerization rate will be reduced to maintain polymerized actins.

Text mining of the figure suggests these Homo sapiens genes: RHO, LIMK2, JMY
